A biochemical reaction

Equation
L-Proline + 2-Oxoglutarate + Oxygen <=> cis-3-Hydroxy-L-proline + Succinate + CO2

Compounds
- Oxygen (C00007, O2)
- CO2 (C00011, CO2)
- 2-Oxoglutarate (C00026, C5H6O5)
- Succinate (C00042, C4H6O4)
- L-Proline (C00148, C5H9NO2)
- cis-3-Hydroxy-L-proline (C19706, C5H9NO3)

Substrate-product pairs
- L-Proline / cis-3-Hydroxy-L-proline (RC00661)

The reaction described above: L-proline,2-oxoglutarate:oxygen oxidoreductase (3-hydroxylating)
KEGG reaction R09572

Enzymes
- proline 3-hydroxylase (EC 1.14.11.28)

Cross-references
- RHEA: 20268
